Proposed model for the role of lncRNAs in p53 pathway
Long Non-Coding RNAs Embedded in the Rb and p53 Pathways. Murugan Subramanian, et al. Cancers (Basel). 2013 Dec;5(4):1655-1675. PMC3875959, F2

Proposed model for the role of lncRNAs in p53 pathway. LncRNA-RoR binds to hnRNP-I to suppress p53 mRNA translation and phosphorylated p53 activates the lncRNA-RoR transcription. This forms an autoregulatory feedback loop that controls p53 levels. After DNA damage p53 directly binds at the CDKN1A locus and activates the transcription of CDKN1A, PANDA and LincRNA-p21. p21 mediates cell cycle arrest, PANDA inhibits NF-YA to block apoptosis and LincRNA-p21 mediates gene silencing through recruitment of hnRPK to promote apoptosis. p53 induced eRNAs are involved in activation of p53-target genes and mediate p53-dependent cell cycle arrest.
